MNXR193521: reaction in the MetaNetX namespace

Reaction: UDP + beta-D-Gal-(1->4)-alpha-D-GlcNAc-(1->4)-beta-D-Gal-(1->3)-alpha-D-GlcNAc-PP-undecaprenol + H(+) = UDP-alpha-D-galactose + alpha-D-GlcNAc-(1->4)-beta-D-Gal-(1->3)-alpha-D-GlcNAc-PP-undecaprenol
Mass and charge balanced.
Compounds:
- UDP (MNXM1102128; chebi:58223), C9H11N2O12P2, charge -3, SMILES O=C1C=CN([C@@H]2O[C@H](COP(=O)([O-])OP(=O)([O-])[O-])[C@@H](O)[C@H]2O)C(=O)N1
- beta-D-Gal-(1->4)-alpha-D-GlcNAc-(1->4)-beta-D-Gal-(1->3)-alpha-D-GlcNAc-PP-undecaprenol (MNXM1132568; metacycM:CPD-23834), C83H136N2O27P2, charge -2, SMILES CC(=O)N[C@H]1[C@@H](O[C@@H]2[C@H](O)[C@@H](O)[C@H](O[C@H]3[C@H](O)[C@@H](CO)O[C@H](OP(=O)([O-])OP(=O)([O-])OC/C=C(/C)CC/C=C(/C)CC/C=C(/C)CC/C=C(/C)CC/C=C(/C)CC/C=C(/C)CC/C=C(/C)CC/C=C(/C)CC/C=C(\C)CC/C=C(\C)CCC=C(C)C)[C@@H]3NC(C)=O)O[C@@H]2CO)O[C@H](CO)[C@@H](O[C@@H]2O[C@H](CO)[C@H](O)[C@H](O)[C@H]2O)[C@@H]1O
- H(+) (MNXM1; mnx:PROTON), H, charge 1, SMILES [H+]
- UDP-alpha-D-galactose (MNXM1104754; chebi:66914), C15H22N2O17P2, charge -2, SMILES O=C1C=CN([C@@H]2O[C@H](COP(=O)([O-])OP(=O)([O-])O[C@H]3O[C@H](CO)[C@H](O)[C@H](O)[C@H]3O)[C@@H](O)[C@H]2O)C(=O)N1
- alpha-D-GlcNAc-(1->4)-beta-D-Gal-(1->3)-alpha-D-GlcNAc-PP-undecaprenol (MNXM1132567; metacycM:CPD-23833), C77H126N2O22P2, charge -2, SMILES CC(=O)N[C@H]1[C@@H](O[C@@H]2[C@H](O)[C@@H](O)[C@H](O[C@H]3[C@H](O)[C@@H](CO)O[C@H](OP(=O)([O-])OP(=O)([O-])OC/C=C(/C)CC/C=C(/C)CC/C=C(/C)CC/C=C(/C)CC/C=C(/C)CC/C=C(/C)CC/C=C(/C)CC/C=C(/C)CC/C=C(\C)CC/C=C(\C)CCC=C(C)C)[C@@H]3NC(C)=O)O[C@@H]2CO)O[C@H](CO)[C@@H](O)[C@@H]1O
EC numbers: 2.4.1

The same reaction in each source database:
- MetaCyc RXN-21911: UDP-alpha-D-galactose + alpha-D-GlcNAc-(1->4)-beta-D-Gal-(1->3)-alpha-D-GlcNAc-PP-undecaprenol => UDP + beta-D-Gal-(1->4)-alpha-D-GlcNAc-(1->4)-beta-D-Gal-(1->3)-alpha-D-GlcNAc-PP-undecaprenol + H+
